MNXR196764: reaction in the MetaNetX namespace

Reaction: 8-Oxo-dGTP + 2 H2O = 8-Oxo-dGMP + 3 H(+) + 2 phosphate
Mass and charge balanced.
Compounds:
- 8-Oxo-dGTP (MNXM1363617; seedM:cpd21206), C10H12N5O14P3, charge -4, SMILES NC1=NC(=O)C2=C(N1)N([C@H]1C[C@H](O)[C@@H](COP(=O)([O-])OP(=O)([O-])OP(=O)([O-])O)O1)C(=O)[N-]2
- H2O (WATER; mnx:WATER), H2O, charge 0, SMILES [H]O[H]
- 8-Oxo-dGMP (MNXM1371291; seedM:cpd21207), C10H11N5O8P, charge -3, SMILES NC1=NC(=O)C2=C(N1)N([C@H]1C[C@H](O)[C@@H](COP(=O)([O-])[O-])O1)C(=O)[N-]2
- H(+) (MNXM1; mnx:PROTON), H, charge 1, SMILES [H+]
- phosphate (MNXM9; chebi:43474), HO4P, charge -2, SMILES [H]OP(=O)([O-])[O-]

The same reaction in each source database:
- ModelSEED rxn46196: 2 H2O + 8-oxo-7,8-dihydro-2'-dGTP = 2 Phosphate + 2 H+ + 8-Oxo-dGMP
